Pathway figure: Mammalian Heme Synthesis Pathway
Paper: The Mitochondrial Heme Metabolon: Insights into the Complex(ity) of Heme Synthesis and Distribution. Robert B. Piel, et al. Mol Genet Metab. ;128(3):198-203. PMC6640082, F1
Candidate Homo sapiens genes, from OCR of the figure and alias matching: ALAS2, HMBS, FECH, PPOX, UROS, UROD
Candidate Mus musculus genes, from OCR of the figure and alias matching: Hmbs, Fech, Ppox, Uros, Urod

Caption: This diagram depicts the eight enzymes of the heme biosynthetic pathway and their intermediates as localized in the mitochondria and cytosol.
